MNXR191165: Phosphoribulokinase

Reaction: D-Ribulose 1,5-bisphosphate + ADP = D-ribulose 5-phosphate + ATP
Not balanced or not checked.
Compounds:
- D-Ribulose 1,5-bisphosphate (MNXM1106710; biggM:rb15bp)
- ADP (MNXM40333; chebi:456216), C10H12N5O10P2, charge -3, SMILES NC1=NC=NC2=C1N=CN2[C@@H]1O[C@H](COP(=O)([O-])OP(=O)([O-])[O-])[C@@H](O)[C@H]1O
- D-ribulose 5-phosphate (MNXM145; chebi:58121), C5H9O8P, charge -2, SMILES O=C(CO)[C@H](O)[C@H](O)COP(=O)([O-])[O-]
- ATP (MNXM3; chebi:30616), C10H12N5O13P3, charge -4, SMILES NC1=NC=NC2=C1N=CN2[C@@H]1O[C@H](COP(=O)([O-])OP(=O)([O-])OP(=O)([O-])[O-])[C@@H](O)[C@H]1O
EC numbers: 2.7.1.19 (phosphoribulokinase)

The same reaction in each source database:
- BiGG PRUK (Phosphoribulokinase): ADP C10H12N5O10P2 + H+ + D-Ribulose 1,5-bisphosphate = ATP C10H12N5O13P3 + D-Ribulose 5-phosphate
- BiGG PRUK_1 (Phosphoribulokinase): ADP C10H12N5O10P2 + H+ + D-Ribulose 1,5-bisphosphate = ATP C10H12N5O13P3 + D-Ribulose 5-phosphate
